Relations of Homo sapiens HIBCH in PathBank, through Pathway Commons
Pathway Commons derived these pairs by rule from the database's reactions. Any PMIDs belong to those reactions, and may not test the pair.

HIBCH catalyses a step that follows the step catalysed by AANAT; AGPAT1; AWAT1; DGAT1; FASN; NAT2.
HIBCH catalyses a step that precedes the step catalysed by ACLY [PMID 2295639, 8824301, 13457352, 22718913]; ACSL1 [PMID 1531127, 8824301, 10548543, 13457352, 15292367]; CPT2 [PMID 44, 1528846, 3955080, 7551818, 7711730, 7977144 and 32 more]; CRAT; DHTKD1 [PMID 2188967, 8824301, 9727038, 11752427, 13457352, 15946682 and 1 more]; DLST [PMID 2188967, 8076640, 8824301, 9727038, 11752427, 15946682 and 2 more]; HADHA [PMID 1550553, 8824301]; HADHB [PMID 1550553, 7639525, 8824301, 13457352].